ZC4H2 (zinc finger, C4H2 domain containing)
Signalling relations curated in SPIKE. Organism: Homo sapiens.

Interacts with: PIK3R1 [PMID 17474147]